SWI/SNF
Signalling relations curated in SPIKE. Organism: Homo sapiens.
Mediate ATPdependent chromatin remodeling processes that are critical for differentiation and proliferation.Oncogene (2009), 1-16

Complex with members: ARID1A, ARID1B, ARID2, SMARCA2, SMARCA4, PBRM1, SMARCC2, SMARCC1, SMARCD1, SMARCD2, SMARCD3, SMARCE1, ACTL6A, ACTL6B, SMARCB1
Upstream: AKT1 activates (+) SWI/SNF by phosphorylation, acting on SMARCC1 [Foster 2006, PMID 16568092]
Upstream: H1 inhibits (-) SWI/SNF, acting on PBRM1 [Hill 2000, PMID 10995232]
Upstream: H3 activates (+) SWI/SNF by mrna stability, acting on PBRM1. Acetylation of H3 in the vicinity of h2afx-gamma [Lee 2010, PMID 20224553]
Upstream: MCPH1 activates (+) SWI/SNF by physical interaction, acting on SMARCC2 [Peng 2009, PMID 19525936]
Upstream: HMGN2 inhibits (-) SWI/SNF, acting on PBRM1 [Rattner 2009, PMID 19524541]
Upstream: HMGN1 inhibits (-) SWI/SNF, acting on PBRM1 [Rattner 2009, PMID 19524541]
Downstream: SWI/SNF activates (+) TP53 [Lee 2002, PMID 11950834]
Downstream: SWI/SNF activates (+) the regulation of E2F2 by RB1 by physical interaction, acting on RB1 [Roberts 2004, PMID 14964309]
Downstream: SWI/SNF activates (+) E2F3 by physical interaction [Roberts 2004, PMID 14964309]
Downstream: SWI/SNF activates (+) the regulation of E2F1-3 by RB1 by physical interaction, acting on RB1 [Roberts 2004, PMID 14964309]
Downstream: SWI/SNF activates (+) the regulation of E2F1 by RB1 by mrna stability, acting on RB1 [Roberts 2004, PMID 14964309]
Downstream: SWI/SNF activates (+) chromatin remodeling [Roberts 2004, PMID 14964309]
Downstream: SWI/SNF activates (+) chromatin relaxation [Roberts 2004, PMID 14964309]
Downstream: SWI/SNF activates (+) Nucleosome, acting on H4C15 [Osley 2007, PMID 17291544]
Downstream: SWI/SNF activates (+) CDKN1A by transcription regulation [Gong 2008, PMID 18414052]
Downstream: SWI/SNF activates (+) GADD45A by transcription regulation [Gong 2008, PMID 18414052]
Interacts with: MYC (IP) [PMID 10319872, 19234532]; ATM (IP) [PMID 19805520]; BRCA1 (IP) [PMID 19234488]; FANCA (Y2H) [PMID 11726552]; TP53 (IP) [PMID 19234488]